Phosphatidylethanolamine (Ecoli) (cpd15653) in ModelSEED biochemistry

formula C7H12NO8PR2, charge 0, mass 271.0

BiGG pe_EC, pe_HP, pe_SA

Formed in:
- H+ + phosphatidylserine (Ecoli) <=> CO2 + Phosphatidylethanolamine (Ecoli) (rxn10110, EC 4.1.1.65)
Consumed in:
- CMP + H+ + Phosphatidylethanolamine (Ecoli) <=> CDPethanolamine + 1,2-Diacyl-sn-glycerol (rxn10077, EC 2.7.8.1)
- H2O + Phosphatidylethanolamine (Ecoli) <=> H+ + 0.36 Palmitate + 0.02 Myristic acid + 0.07 hexadecenoate + 0.5 octadecenoate + 0.05 tetradecenoate + acyl-glycerophosphoethanolamine (rxn10081)